Pathway figure: Seed Biofortification and Phytic Acid Reduction: A Conflict of Interest for the Plant?
Paper: Seed Biofortification and Phytic Acid Reduction: A Conflict of Interest for the Plant?. Francesca Sparvoli, et al. Plants (Basel). 2015 Dec;4(4):728-755. PMC4844270, F2

Caption: Scheme showing and summarizing the diverse roles of inositol metabolism and phytic acid pathway in compatible pathways (orange), signal transduction (green), membrane biogenesis and trafficking (red), gene regulation (light blue), and as cofactors of regulatory proteins (violet). Light blue boxed enzymes and metabolites have been found localized both in the nucleus and in the cytosol.
